24 reactions in ModelSEED biochemistry, ordered through shared intermediates.

1. L-Serine + L-1-PHOSPHATIDYL-ETHANOLAMINE <=> Aminoethanol + L-1-PHOSPHATIDYL-SERINE
  L-serine-phosphatidylethanolamine phosphatidyltransferase, rxn23676; EC 2.7.8.29
2. L-Serine + 1-Hexadecanoyl-2-(9Z-octadecenoyl)-sn-glycero-3-phosphoethanolamine <=> Aminoethanol + 1-Hexadecanoyl-2-(9Z-octadecenoyl)-sn-glycero-3-phosphoserine
  L-serine-phosphatidylethanolamine phosphatidyltransferase, rxn23677; EC 2.7.8.29
3. L-Serine + 1-16:0-2-18:2-phosphatidylethanolamine <=> Aminoethanol + 1-16:0-2-18:2-phosphatidylserine
  L-serine-phosphatidylethanolamine phosphatidyltransferase, rxn23678; EC 2.7.8.29
4. L-Serine + 1-16:0-2-18:3-phosphatidylethanolamine <=> Aminoethanol + 1-16:0-2-18:3-phosphatidylserine
  L-serine-phosphatidylethanolamine phosphatidyltransferase, rxn23679; EC 2.7.8.29
5. L-Serine + 1-(9Z-hexadecenoyl)-2-(9Z,12Z,15Z-octadecatrienoyl)-sn-glycero-3-phosphoethanolamine <=> Aminoethanol + 1-(9Z-hexadecenoyl)-2-(9Z,12Z,15Z-octadecatrienoyl)-sn-glycero-3-phosphoserine
  L-serine-phosphatidylethanolamine phosphatidyltransferase, rxn23680; EC 2.7.8.29
6. L-Serine + 1-18:0-2-18:1-phosphatidylethanolamine <=> Aminoethanol + 1-18:0-2-18:1-phosphatidylserine
  L-serine-phosphatidylethanolamine phosphatidyltransferase, rxn23681; EC 2.7.8.29
7. L-Serine + 1-18:0-2-18:2-phosphatidylethanolamine <=> Aminoethanol + 1-18:0-2-18:2-phosphatidylserine
  L-serine-phosphatidylethanolamine phosphatidyltransferase, rxn23682; EC 2.7.8.29
8. L-Serine + 1-18:0-2-18:3-phosphatidylethanolamine <=> Aminoethanol + 1-18:0-2-18:3-phosphatidylserine
  L-serine-phosphatidylethanolamine phosphatidyltransferase, rxn23683; EC 2.7.8.29
9. L-Serine + 1-(9Z-octadecenoyl)-2-(9Z,12Z-octadecadienoyl)-sn-glycero-3-phosphoethanolamine <=> Aminoethanol + 1-(9Z-octadecenoyl)-2-(9Z,12Z-octadecadienoyl)-sn-glycero-3-phosphoserine
  L-serine-phosphatidylethanolamine phosphatidyltransferase, rxn23684; EC 2.7.8.29
10. L-Serine + 1,2-(9Z,12Z,15Z-octadecatrienoyl)-sn-glycero-3-phosphoethanolamine <=> Aminoethanol + 1,2-(9Z,12Z,15Z-octadecatrienoyl)-sn-glycero-3-phosphoserine
  L-serine-phosphatidylethanolamine phosphatidyltransferase, rxn23685; EC 2.7.8.29
11. L-Serine + 1-20:0-2-18:2-phosphatidylethanolamine <=> Aminoethanol + 1-20:0-2-18:2-phosphatidylserine
  L-serine-phosphatidylethanolamine phosphatidyltransferase, rxn23686; EC 2.7.8.29
12. L-Serine + 1-(11Z-eicosenoyl)-2-(9Z,12Z-octadecadienoyl)-sn-glycero-3-phosphoethanolamine <=> Aminoethanol + 1-(11Z-eicosenoyl)-2-(9Z,12Z-octadecadienoyl)-sn-glycero-3-phosphoserine
  L-serine-phosphatidylethanolamine phosphatidyltransferase, rxn23687; EC 2.7.8.29
13. L-Serine + 1-20:0-2-18:3-phosphatidylethanolamine <=> Aminoethanol + 1-20:0-2-18:3-phosphatidylserine
  L-serine-phosphatidylethanolamine phosphatidyltransferase, rxn23688; EC 2.7.8.29
14. L-Serine + 1-(11Z-eicosenoyl)-2-(9Z,12Z,15Z-octadecatrienoyl)-sn-glycero-3-phosphoethanolamine <=> Aminoethanol + 1-(11Z-eicosenoyl)-2-(9Z,12Z,15Z-octadecadienoyl)-sn-glycero-3-phosphoserine
  L-serine-phosphatidylethanolamine phosphatidyltransferase, rxn23689; EC 2.7.8.29
15. L-Serine + 1-(11Z,14Z-eicosadienoyl)-2-(9Z,12Z-octadecadienoyl)-sn-glycero-3-phosphoethanolamine <=> Aminoethanol + 1-(11Z,14Z-eicosadienoyl)-2-(9Z,12Z-octadecatrienoyl)-sn-glycero-3-phosphoserine
  L-serine-phosphatidylethanolamine phosphatidyltransferase, rxn23690; EC 2.7.8.29
16. L-Serine + 1-(11Z,14Z-eicosadienoyl)-2-(9Z,12Z,15Z-octadecatrienoyl)-sn-glycero-3-phosphoethanolamine <=> Aminoethanol + 1-(11Z,14Z-eicosadienoyl)-2-(9Z,12Z,15Z-octadecadienoyl)-sn-glycero-3-phosphoserine
  L-serine-phosphatidylethanolamine phosphatidyltransferase, rxn23691; EC 2.7.8.29
17. L-Serine + 1-(11Z,14Z,17Z-eicosatrienoyl)-2-(9Z,12Z,15Z-octadecatrienoyl)-sn-glycero-3-phosphoethanolamine <=> Aminoethanol + 1-(11Z,14Z,17Z-eicosatrienoyl)-2-(9Z,12Z,15Z-octadecadienoyl)-sn-glycero-3-phosphoserine
  L-serine-phosphatidylethanolamine phosphatidyltransferase, rxn23692; EC 2.7.8.29
18. L-Serine + 1-22:0-2-18:3-phosphatidylethanolamine <=> Aminoethanol + 1-22:0-2-18:3-phosphatidylserine
  L-serine-phosphatidylethanolamine phosphatidyltransferase, rxn23694; EC 2.7.8.29
19. L-Serine + 1-24:0-2-18:2-phosphatidylethanolamine <=> Aminoethanol + 1-24:0-2-18:2-phosphatidylserine
  L-serine-phosphatidylethanolamine phosphatidyltransferase, rxn23695; EC 2.7.8.29
20. L-Serine + 1-24:0-2-18:3-phosphatidylethanolamine <=> Aminoethanol + 1-24:0-2-18:3-phosphatidylserine
  L-serine-phosphatidylethanolamine phosphatidyltransferase, rxn23696; EC 2.7.8.29
21. L-Serine + 1-(15Z-tetracosenoyl)-2-(9Z,12Z-octadecadienoyl)-sn-glycero-3-phosphoethanolamine <=> Aminoethanol + 1-(15Z-tetracosenoyl)-2-(9Z,12Z-octadecadienoyl)-sn-glycero-3-phosphoserine
  L-serine-phosphatidylethanolamine phosphatidyltransferase, rxn23697; EC 2.7.8.29
22. L-Serine + 1-(15Z-tetracosenoyl)-2-(9Z,12Z,15Z-octadecatrienoyl)-sn-glycero-3-phosphoethanolamine <=> Aminoethanol + 1-(15Z-tetracosenoyl)-2-(9Z,12Z,15Z-octadecadienoyl)-sn-glycero-3-phosphoserine
  L-serine-phosphatidylethanolamine phosphatidyltransferase, rxn23698; EC 2.7.8.29
23. L-Serine + phosphatidylethanolamine (dioctadecanoyl, n-C18:0) <=> Aminoethanol + phosphatidylserine (dioctadecanoyl, n-C18:0)
  L-serine-phosphatidylethanolamine phosphatidyltransferase, rxn37192; EC 2.7.8.29
24. L-Serine + 1,2-dipalmitoyl-phosphatidyl-ethanolamine <=> Aminoethanol + 1,2-dipalmitoyl-phosphatidylserine
  L-serine-phosphatidylethanolamine phosphatidyltransferase, rxn37193; EC 2.7.8.29

Name of this MetaCyc pathway: phosphatidylethanolamine biosynthesis III
Classes: Phosphatidylserine Biosynthesis; Phosphatidylethanolamine Biosynthesis; Phospholipid Biosynthesis; Fatty Acid and Lipid Biosynthesis
Contained in: superpathway of phospholipid biosynthesis II (plants)